(R)-mevalonate biosynthesis in Candida albicans (strain SC5314 / ATCC MYA-2876) (Yeast)

Class: Metabolic intermediate biosynthesis

Sub-pathway: (R)-mevalonate from acetyl-CoA
Step 1 of 3: Acetyl-CoA acetyltransferase, gene ERG10 (CAALFM_C204310WA), UniProt A0A1D8PH52, EC 2.3.1.9
  2 acetyl-CoA => acetoacetyl-CoA + CoA [RHEA:21036]
  Location: Cytoplasm, cytosol
  Function: Acetyl-CoA acetyltransferase; part of the first module of ergosterol biosynthesis pathway that includes the early steps of the pathway, conserved across all eukaryotes, and which results in the formation of mevalonate from acetyl-coenzyme A (acetyl-CoA) (By similarity). ERG10 catalyzes the formation of acetoacetyl-CoA from acetyl-CoA (By similarity). The first module starts with the action of the cytosolic acetyl-CoA acetyltransferase ERG10 that catalyzes the formation of acetoacetyl-CoA. The hydroxymethylglutaryl-CoA synthase ERG13 then condenses acetyl-CoA with acetoacetyl-CoA to form HMG-CoA. The 3-hydroxy-3-methylglutaryl-coenzyme A (HMG-CoA) reductase HMG1 finally reduces HMG-CoA to produce mevalonate (Probable).
  Evidence for the pathway: by similarity
Step 2 of 3: Hydroxymethylglutaryl-CoA synthase, gene ERG13 (CAALFM_CR09160CA), UniProt A0A1D8PTW6, EC 2.3.3.10
  acetoacetyl-CoA + acetyl-CoA + H2O => (3S)-3-hydroxy-3-methylglutaryl-CoA + CoA + H(+) [RHEA:10188]
  Function: Hydroxymethylglutaryl-CoA synthase; part of the first module of ergosterol biosynthesis pathway that includes the early steps of the pathway, conserved across all eukaryotes, and which results in the formation of mevalonate from acetyl-coenzyme A (acetyl-CoA) (By similarity). ERG13 condenses acetyl-CoA with acetoacetyl-CoA to form hydroxymethylglutaryl-CoA (HMG-CoA) (By similarity). The first module starts with the action of the cytosolic acetyl-CoA acetyltransferase ERG10 that catalyzes the formation of acetoacetyl-CoA. The hydroxymethylglutaryl-CoA synthase ERG13 then condenses acetyl-CoA with acetoacetyl-CoA to form HMG-CoA. The 3-hydroxy-3-methylglutaryl-coenzyme A (HMG-CoA) reductase HMG1 finally reduces HMG-CoA to produce mevalonate (Probable).
  Evidence for the pathway: by similarity
Step 3 of 3: 3-hydroxy-3-methylglutaryl-coenzyme A reductase 1, gene HMG1 (CAALFM_C103780CA), UniProt A0A1D8PD39, EC 1.1.1.34
  (R)-mevalonate + 2 NADP(+) + CoA => (3S)-3-hydroxy-3-methylglutaryl-CoA + 2 NADPH + 2 H(+) [RHEA:15989] PMID:14653518
  Location: Endoplasmic reticulum membrane; Multi-pass membrane protein
  Function: HMG-CoA reductase; part of the first module of ergosterol biosynthesis pathway that includes the early steps of the pathway, conserved across all eukaryotes, and which results in the formation of mevalonate from acetyl-coenzyme A (acetyl-CoA) (By similarity). HMG1 catalyzes the reduction of hydroxymethylglutaryl-CoA (HMG-CoA) to mevalonate (By similarity). The first module starts with the action of the cytosolic acetyl-CoA acetyltransferase ERG10 that catalyzes the formation of acetoacetyl-CoA. The hydroxymethylglutaryl-CoA synthase ERG13 then condenses acetyl-CoA with acetoacetyl-CoA to form HMG-CoA. The 3-hydroxy-3-methylglutaryl-coenzyme A (HMG-CoA) reductase HMG1 finally reduces HMG-CoA to produce mevalonate (Probable).
  Evidence for the pathway: curator inference (PMID:14653518)
